Causal activity model. Organism: Danio rerio.

1. activity of grinaa [mutant phenotype: PMID 31171717]
   occurs in: endoplasmic reticulum [PMID 31171717]
   is causally upstream of step 2 (regulation of mitochondrial membrane permeability involved in apoptotic process) [mutant phenotype: PMID 31171717]
2. regulation of mitochondrial membrane permeability involved in apoptotic process
   part of: cellular response to cold [PMID 31171717]

Gene products: grinaa

Model: ZDB-PUB-190608-6 enabled by grinaa Drer